ethyl oleate
Mus musculus, Comparative Toxicogenomics Database, MeSH C033180

Effects on cell and tissue processes:
- [Diquat affects fatty acid metabolic process] which results in increased abundance of ethyl oleate, in Kidney (PMID 36851058)
